A drug

Properties
  Formula: C49H62N10O16S3
  Exact mass: 1142.3507
  Mol weight: 1143.28
  Type: Peptide
  Sequence: Asp Tyr Met Gly Trp Met Asp Phe-NH2 (-SO3H combined: 2)

Efficacy
  Choleretic

The drug described above: Sincalide (USAN/INN)
KEGG drug D05845
Also called: Cholecystokinin-pancreozymin; Kinevac (TN)

Classification
  Anatomical Therapeutic Chemical (ATC) classification > V VARIOUS > V04 DIAGNOSTIC AGENTS > V04C OTHER DIAGNOSTIC AGENTS > V04CC Tests for bile duct patency > V04CC03 Sincalide
  Anatomical Therapeutic Chemical (ATC) classification > V VARIOUS > V04 DIAGNOSTIC AGENTS > V04C OTHER DIAGNOSTIC AGENTS > V04CK Tests for pancreatic function > V04CK02 Pancreozymin (cholecystokinin)

Comment
  Peptide hormone
  ATC code: V04CC03 V04CK02
  Product: D05845<US>

Cross-references
  CAS: 25126-32-3
  PubChem: 47207506
  LigandBox: D05845
  NIKKAJI: J236.060H
